Relations of Homo sapiens RNU1-1 in Comparative Toxicogenomics Database, through Pathway Commons

RNU1-1 is affected by chloropicrin [PMID 26352163]; doxorubicin [PMID 29803840]; isobutanol [PMID 29432896]; leflunomide [PMID 28988120]; thapsigargin [PMID 29453283]; tunicamycin [PMID 29453283].